Organism: Helicobacter pylori (strain J99 / ATCC 700824) (Campylobacter pylori J99)

Sub-pathway: 5-aminolevulinate from L-glutamyl-tRNA(Glu)
Step 1 of 2: Glutamyl-tRNA reductase, gene hemA (jhp_0224), UniProt Q9ZMJ5, EC 1.2.1.70
  (S)-4-amino-5-oxopentanoate + tRNA(Glu) + NADP(+) = L-glutamyl-tRNA(Glu) + NADPH + H(+) [RHEA:12344]
  Evidence for the pathway: by sequence model
Step 2 of 2: Glutamate-1-semialdehyde 2,1-aminomutase, gene hemL (jhp_0291), UniProt Q9ZMD0, EC 5.4.3.8
  (S)-4-amino-5-oxopentanoate = 5-aminolevulinate [RHEA:14265]
  Cofactors: pyridoxal 5'-phosphate
  Location: Cytoplasm

Sub-pathway: coproporphyrinogen-III from 5-aminolevulinate
Step 1 of 4: Delta-aminolevulinic acid dehydratase, gene hemB (jhp_0150), UniProt Q9ZMR8, EC 4.2.1.24
  2 5-aminolevulinate = porphobilinogen + 2 H2O + H(+) [RHEA:24064]
  Cofactors: Zn(2+)
Step 2 of 4: Porphobilinogen deaminase, gene hemC (jhp_0222), UniProt Q9ZMJ7, EC 2.5.1.61
  4 porphobilinogen + H2O = hydroxymethylbilane + 4 NH4(+) [RHEA:13185]
  Cofactors: dipyrromethane
  Function: Tetrapolymerization of the monopyrrole PBG into the hydroxymethylbilane pre-uroporphyrinogen in several discrete steps.
Step 4 of 4: Uroporphyrinogen decarboxylase, gene hemE (jhp_0551), UniProt Q9ZLM8, EC 4.1.1.37
  uroporphyrinogen III + 4 H(+) = coproporphyrinogen III + 4 CO2 [RHEA:19865]
  Location: Cytoplasm
  Evidence for the pathway: by sequence model

Sub-pathway: protoporphyrinogen-IX from coproporphyrinogen-III (AdoMet route)
Step 1 of 1: Oxygen-independent coproporphyrinogen III oxidase, gene hemN (jhp_0610), UniProt Q9ZLH0, EC 1.3.98.3
  coproporphyrinogen III + 2 S-adenosyl-L-methionine = protoporphyrinogen IX + 2 5'-deoxyadenosine + 2 L-methionine + 2 CO2 [RHEA:15425]
  Cofactors: [4Fe-4S] cluster
  Location: Cytoplasm

Sub-pathway: protoporphyrin-IX from protoporphyrinogen-IX
Step 1 of 1: Protoporphyrinogen IX oxidase, gene jhp_1377, UniProt Q9ZJD5, EC 1.3.99.-
  protoporphyrinogen IX + 3 A = protoporphyrin IX + 3 AH2 [RHEA:62000]
  Cofactors: heme b
  Location: Cell membrane; Multi-pass membrane protein
  Function: Catalyzes the oxidation of protoporphyrinogen IX to protoporphyrin IX. Is involved in the biosynthesis of tetrapyrrole molecules like heme. Does not use oxygen or artificial electron acceptors such as menadione or benzoquinone.
  Evidence for the pathway: by similarity

Pathway: protoporphyrin-IX biosynthesis (porphyrin-containing compound metabolism) in Helicobacter pylori (strain J99 / ATCC 700824) (Campylobacter pylori J99).
